NLRP3: innate immunity interactions
Curated in InnateDB. Organism: Homo sapiens.

- ABCB1 interacts with NLRP3 (physical association; NLRP3 dna). chromatin immunoprecipitation assay, endothelial cell, umbilical vein endothelial cell line, PMID 25202020
- CARD8 interacts with NLRP3 (physical association). anti tag coimmunoprecipitation, epithelial cell, embryonic kidney cell line, PMID 15030775
- CARD8 physically interacts with NLRP3 (physical interaction). anti tag coimmunoprecipitation, embryonic kidney cell line, PMID 15030775
- CASP1 interacts with NLRP3 (physical association). anti bait coimmunoprecipitation, fibroblast, lung fibroblast cell line, PMID 21385879
- CYP3A4 interacts with NLRP3 (physical association; NLRP3 dna). chromatin immunoprecipitation assay, endothelial cell, umbilical vein endothelial cell line, PMID 25202020
- Complex of 3 interactors (physical association). affinity chromatography technology, embryonic kidney cell line, PMID 16037825
- Complex of 3 interactors (physical association). anti bait coimmunoprecipitation, monocyte, peripheral blood, PMID 23871209
- Complex of 3 interactors (physical association). anti tag coimmunoprecipitation, kidney cell line, PMID 17435760
- Complex of 3 interactors (physical association). coimmunoprecipitation, monocyte, peripheral blood, PMID 25816776
- Complex of 4 interactors (physical association). anti bait coimmunoprecipitation, monocyte, peripheral blood, PMID 15030775
- Complex of 4 interactors (physical association). coimmunoprecipitation, monocyte, peripheral blood, PMID 15030775
- Complex of 6 interactors (physical association). fluorescence microscopy, monocyte, peripheral blood, PMID 24803432
- FAF1 physically interacts with NLRP3 (physical interaction). two hybrid, PMID 17046979; anti tag coimmunoprecipitation, kidney cell line, PMID 17046979; pull down, PMID 17046979
- FBXL2 interacts with NLRP3 (physical association). anti bait coimmunoprecipitation, epithelial cell of lung, lung adenocarcinoma cell line, PMID 26037928
- HSP90AA1 physically interacts with NLRP3 (physical interaction). anti tag coimmunoprecipitation, kidney cell line, PMID 17435760
- MAVS interacts with NLRP3 (physical association). anti tag coimmunoprecipitation, epithelial cell, kidney cell line, PMID 24048902; coimmunoprecipitation, epithelial cell, embryonic kidney cell line, PMID 23582325; anti tag coimmunoprecipitation, PMID 23582325; anti bait coimmunoprecipitation, PMID 23582325; anti tag coimmunoprecipitation, epithelial cell, embryonic kidney cell line, PMID 26494172
- MEFV physically interacts with NLRP3 (physical interaction). coimmunoprecipitation, monocyte, peripheral blood, PMID 17431422; anti tag coimmunoprecipitation, kidney cell line, PMID 17431422
- NLRC4 interacts with NLRP3 (physical association; NLRC4 dna). anti tag coimmunoprecipitation, kidney cell line, PMID 15107016; coimmunoprecipitation, PMID 15107016
- NLRP3 interacts with MIR223 (transcriptional regulation; MIR223 rna, NLRP3 rna). enzymatic study, epithelial cell, embryonic kidney cell line, PMID 22984082; enzymatic study, epithelial cell, embryonic kidney cell line, PMID 22984081
- NLRP3 interacts with PYCARD (physical association). anti tag coimmunoprecipitation, kidney cell line, PMID 19158675; two hybrid, PMID 19337385; anti bait coimmunoprecipitation, endothelial cell, microvascular endothelial cell, PMID 21575908; anti tag coimmunoprecipitation, epithelial cell, embryonic kidney cell line, PMID 15030775; two hybrid, embryonic kidney cell line, PMID 11786556; anti tag coimmunoprecipitation, epithelial cell, embryonic kidney cell line, PMID 25686105
- NLRP3 physically associates with NLRP3 (physical association). coimmunoprecipitation, epithelial cell, embryonic kidney cell line, PMID 23582325; anti tag coimmunoprecipitation, PMID 23582325; anti tag coimmunoprecipitation, epithelial cell, embryonic kidney cell line, PMID 25686105
- NOD2 interacts with NLRP3 (physical association). two hybrid, PMID 19337385; anti tag coimmunoprecipitation, kidney cell line, PMID 19337385
- NR1I2 interacts with NLRP3 (physical association; NLRP3 dna). chromatin immunoprecipitation assay, endothelial cell, umbilical vein endothelial cell line, PMID 25202020
- PYCARD physically interacts with NLRP3 (physical interaction). anti tag coimmunoprecipitation, embryonic kidney cell line, PMID 15030775; anti tag coimmunoprecipitation, embryonic kidney cell line, PMID 12615073; two hybrid, PMID 11786556
- SUGT1 physically interacts with NLRP3 (physical interaction). anti tag coimmunoprecipitation, kidney cell line, PMID 17435760; two hybrid, PMID 17435760
- TXNIP interacts with NLRP3 (physical association). coimmunoprecipitation, monocyte, peripheral blood, PMID 20023662; anti bait coimmunoprecipitation, monocyte, histiocytic lymphoma cell, PMID 24217221